Relations of Homo sapiens SLC39A10 in HumanCyc, through Pathway Commons
Pathway Commons derived these pairs by rule from the database's reactions. Any PMIDs belong to those reactions, and may not test the pair.

SLC39A10 controls transport of the chemical zinc(2+) [PMID 10364181, 10610721, 10681536, 11301334, 12032886, 12068297 and 11 more].